Cr(6+) + 2 NADH + O2 = Cr(3+) + superoxide + 2 NAD(+) + 2 H(+)
Rhea reaction RHEA:44372

Left side:
- Cr(6+) [chromium(6+)]: CHEBI:33007; formula Cr, charge 6; SMILES [Cr+6]
- O2 [dioxygen]: CHEBI:15379; formula O2, charge 0; SMILES O=O
- 2 x NADH [NADH(2−)]: CHEBI:57945; formula C21H27N7O14P2, charge -2; SMILES NC(=O)C1=CN([C@@H]2O[C@H](COP(=O)([O-])OP(=O)([O-])OC[C@H]3O[C@@H](n4cnc5c(N)ncnc54)[C@H](O)[C@@H]3O)[C@@H](O)[C@H]2O)C=CC1
Right side:
- Cr(3+) [chromium(3+)]: CHEBI:49544; formula Cr, charge 3; SMILES [Cr+3]
- superoxide: CHEBI:18421; formula O2, charge -1; SMILES [O][O-]
- 2 x NAD(+) [NAD(1−)]: CHEBI:57540; formula C21H26N7O14P2, charge -1; SMILES NC(=O)c1ccc[n+]([C@@H]2O[C@H](COP(=O)([O-])OP(=O)([O-])OC[C@H]3O[C@@H](n4cnc5c(N)ncnc54)[C@H](O)[C@@H]3O)[C@@H](O)[C@H]2O)c1
- 2 x H(+) [hydron]: CHEBI:15378; formula H, charge 1; SMILES [H+]
Reaction SMILES (left to right): [Cr+6].NC(=O)C1=CN([C@@H]2O[C@H](COP(=O)([O-])OP(=O)([O-])OC[C@H]3O[C@@H](N4C=NC5=C4N=CN=C5N)[C@H](O)[C@@H]3O)[C@@H](O)[C@H]2O)C=CC1.NC(=O)C1=CN([C@@H]2O[C@H](COP(=O)([O-])OP(=O)([O-])OC[C@H]3O[C@@H](N4C=NC5=C4N=CN=C5N)[C@H](O)[C@@H]3O)[C@@H](O)[C@H]2O)C=CC1.O=O>>[Cr+3].[O][O-].NC(=O)C1=CC=C[N+]([C@@H]2O[C@H](COP(=O)([O-])OP(=O)([O-])OC[C@H]3O[C@@H](N4C=NC5=C4N=CN=C5N)[C@H](O)[C@@H]3O)[C@@H](O)[C@H]2O)=C1.NC(=O)C1=CC=C[N+]([C@@H]2O[C@H](COP(=O)([O-])OP(=O)([O-])OC[C@H]3O[C@@H](N4C=NC5=C4N=CN=C5N)[C@H](O)[C@@H]3O)[C@@H](O)[C@H]2O)=C1.[H+].[H+]
Status: approved, chemically balanced.
Cross-references: EcoCyc RXN0-3381; MetaCyc RXN0-3381
Comment: Reaction catalyzed by chromate reductase

Enzymes curated in Swiss-Prot (5 proteins, 5 organisms):
- Escherichia coli (strain K12): chrR, Quinone reductase (P0AGE6; experimental; PMID:14766567, PMID:17088379, PMID:22558308)
- Pseudomonas putida (Arthrobacter siderocapsulatus): chrR, Quinone reductase (Q93T20; experimental; PMID:10788340)
- Pseudomonas putida (strain ATCC 47054 / DSM 6125 / CFBP 8728 / NCIMB 11950 / KT2440): chrR, Quinone reductase (Q88FF8; experimental; PMID:14766567)
- Escherichia coli O157:H7: chrR, Quinone reductase (P0AGE7; by similarity)
- Shigella flexneri: chrR, Quinone reductase (P0AGE8; by similarity)

Literature: PMID:17088379, PMID:11348688, PMID:14766567, PMID:22558308
